# WRKY transcription factor 29
KEGG ortholog K13426
Symbol: WRKY29

Pathways
- MAPK signaling pathway - plant (map04016)
- Plant-pathogen interaction (map04626)

Functional classification
- KEGG Orthology (KO) > Brite Hierarchies > Protein families: genetic information processing > Transcription factors
- Transcription factors > Eukaryotic type > Other transcription factors > WRKY

Genes in model organisms
- Arabidopsis thaliana (thale cress): WRKY29

References
- Eulgem T et al. The WRKY superfamily of plant transcription factors. Trends Plant Sci 5:199-206 (2000) PMID:10785665
